Caption: Characterization of streptide and its biosynthetic pathway. (A) QS-regulated str BGC. The sequence of the precursor peptide, the internal residues that form the core of streptide, and the two residues to be cross-linked (red) are highlighted. (B) Streptide biosynthetic pathway. See text for details. (C) Proposed mechanism for Lys-Trp cross-link formation. Unmodified amino acids are shown in gray spheres and labeled with one-letter codes. Active site and auxiliary Fe–S clusters are shown in red and blue, respectively.
Paper: RaS-RiPPs in Streptococci and the Human Microbiome. Kenzie A. Clark, et al. ACS Bio Med Chem Au. 2022 Aug 17;2(4):328-339. PMC9389541, F3
Pathway figure: RaS-RiPPs in Streptococci and the Human Microbiome
